Organism: Aspergillus oryzae (strain ATCC 42149 / RIB 40) (Yellow koji mold)

Member: Phosphatidylethanolamine N-methyltransferase, gene cho2, UniProt Q2UDE5, EC 2.1.1.17
  a 1,2-diacyl-sn-glycero-3-phosphoethanolamine + S-adenosyl-L-methionine = a 1,2-diacyl-sn-glycero-3-phospho-N-methylethanolamine + S-adenosyl-L-homocysteine + H(+) [RHEA:11164]
  Location: Endoplasmic reticulum membrane; Multi-pass membrane protein
  Function: Catalyzes the first step of the methylation pathway of phosphatidylcholine biosynthesis, the SAM-dependent methylation of phosphatidylethanolamine (PE) to phosphatidylmonomethylethanolamine (PMME).
  Evidence for the pathway: by sequence model

Pathway: phosphatidylcholine biosynthesis (phospholipid metabolism) in Aspergillus oryzae (strain ATCC 42149 / RIB 40) (Yellow koji mold).
